Organism: Homo sapiens

Steps in order:

(1) L-tryptophan + oxygen + 2 H+ → N-formylkynurenine
trp + O2 + 2 H+ => N-formylkynurenine
Location: cytosol
Catalysed by: TDO (TDO2) with cofactor protoheme IX (EC 1.13.11.11)
References, PMID: 18027945, 18370401
Followed by: step 2

(2) N-formylkynurenine + H2O → L-kynurenine + formate + 3 H+
H2O + N-formylkynurenine => 3 H+ + formate + L-kynurenine
Location: cytosol
Catalysed by: KF (AFMID) (EC 3.5.1.9)
Followed by: step 3

(3) L-kynurenine + NADPH + oxygen + H+ → 3-hydroxy-L-kynurenine + NADP+ + H2O
NADPH + O2 + H+ + L-kynurenine => NADP+ + H2O + 3-hydroxy-L-kynurenine
Location: cytosol
Catalysed by: Kynurenine 3-monooxygenase (KMO) [mitochondrial outer membrane] with cofactor FAD; inhibited by (3-nitrobenzoyl)alanine; inhibited by pyridoxal-P; inhibited by chloride (EC 1.14.13.9)
This NADPH dependent flavin monooxygenase uses NADPH more efficiently than NADH. anthranilate, kynurenate and trp were not substrates for this enzyme. Inhibition by pyridoxal-P was non-competitive with respect to both substrates. Inhibition by cl- was competitive with respect to NADPH and noncompetitive with respect to L-kynurenine (PMID 10672018).
Where:
  (3-nitrobenzoyl)alanine = (1S)-N-(1,3-benzodioxol-5-yl)-1-(hydroxymethyl)-7-methoxy-9-methyl-1'-spiro[2,3-dihydro-1H-pyrido[3,4-b]indole-4,4'-piperidine]carboxamide
References, PMID: 9237672, 10672018
Followed by: step 4

(4) 3-hydroxy-L-kynurenine + H2O → 3-hydroxyanthranilate + L-alanine + H+
H2O + 3-hydroxy-L-kynurenine => ala + H+ + 3-hydroxyanthranilate
Location: cytosol
Catalysed by: Kynureninase (EC 3.7.1.3)
Followed by: step 5

(5) 3-hydroxyanthranilate + oxygen → aminocarboxymuconate semialdehyde
O2 + 3-hydroxyanthranilate => aminocarboxymuconate semialdehyde
Location: cytosol
Catalysed by: 3-HAO (HAAO) with cofactor Fe2+; inhibited by Zn2+; inhibited by 3-hydroxybenzoate; inhibited by Cd2+ (EC 1.13.11.6)
This enzyme catalyzes the conversion of 3-hydroxyanthranilate to the unstable intermediate aminocarboxymuconate semialdehyde which spontaneously rearranges to quinolinate, a compound that leads to the biosynthesis of NAD+ (see pathway NAD biosynthesis from 2-amino-3-carboxymuconate semialdehyde) (in (PMID 12007609).
References, PMID: 12007609

Members (5): AFMID, HAAO, KMO, KYNU, TDO2

Pathway: tryptophan degradation to 2-amino-3-carboxymuconate semialdehyde
HumanCyc (Pathway Commons 12) PWY-5651

This upstream portion of tryptophan degradation is found in many eukaryotes (including all metazoa) and some prokaryotes. The compound aminocarboxymuconate semialdehyde, at which this pathway ends, is a branching point: it can be processed via 2-oxoadipate to be completely degraded to acetyl-CoA and ammonia, it can be channeled to form quinolinate, a precursor for NAD. This pathway occurs in the cytoplasm.